Data on one enzyme class from the literature (BRENDA) (part 2 of 4)
Reaction: (S)-lactate + 2 ferricytochrome c = pyruvate + 2 ferrocytochrome c + 2 H+
kcat in Saccharomyces cerevisiae: 0.29 s-1 for Phenyllactate (Y254F mutant enzyme) [Lederer 1991]; 6.1 s-1 for L-lactate (Y254F mutant enzyme) [Lederer 1991]; 16.5 s-1 for Phenyllactate (wild type enzyme) [Lederer 1991]; 270 s-1 for L-lactate (wild type enzyme) [Lederer 1991]; 0.2 s-1 for Fluoropyruvate (Y254F mutant enzyme) [Balme 1994]; 2.8 s-1 for Fluoropyruvate (wild type enzyme) [Balme 1994]; 473 s-1 for L-lactate (wild type enzyme) [Balme 1994]; systematic determination of substrates with different chain length [Daff 1994]; 30 s-1 for L-lactate (L230A mutant enzyme) [Daff 1994]; 41 s-1 for L-lactate (A198G/L230A mutant enzyme) [Daff 1994]; 185 s-1 for L-lactate (A198G mutant enzyme) [Daff 1994]; 400 s-1 for L-lactate (wild type enzyme) [Daff 1994, Sinclair 1998]; 0.39 s-1 for L-lactate (Y254L mutant enzyme) [Gaume 1995]; 60 s-1 for L-lactate (Y143F mutant enzyme) [Gaume 1995]; 11 s-1 for L-lactate (Y143F mutant with cytochrome c as electron acceptor) [Tegoni 1995]; 103 s-1 for L-lactate (native enzyme with cytochrome c as electron acceptor) [Tegoni 1995]; 400 s-1 for L-lactate (native enzyme and Y143F mutant with ferricyanide as electron acceptor) [Tegoni 1995]; systematic determination of turnover numbers for wild type enzyme and deletion mutants with different electron acceptors, significantly reduced activity for deletion mutants with cytochrome c as electron acceptor [Sharp 1996]; systematic determination of activity of all mutants with L-mandelate and L-lactate as substrate [Sinclair 1998]; 0.02 s-1 for L-Mandelate (wild type enzyme with ferricyanide as electron acceptor) [Sinclair 1998]; 8.5 s-1 for L-Mandelate (A198G/L230G mutant enzyme with ferricyanide as electron acceptor) [Sinclair 1998]; 41 s-1 for L-lactate (A198G/L230G mutant enzyme with ferricyanide as electron acceptor) [Sinclair 1998]; 0.42 s-1 for L-lactate (Y254L mutant) [Mowat 2000]; 7.5 s-1 for L-lactate (Y254F mutant) [Mowat 2000]; 155 s-1 for L-lactate (wild type enzyme) [Mowat 2000]; 13.2 s-1 for (S)-lactate (pH 7.0, 25°C, mutant Y254F) [Sobrado 2003]; 372 s-1 for (S)-lactate (pH 7.0, 25°C, wild type) [Sobrado 2003]; 7.8 s-1 for L-lactate (influence of anions (400 mM KBr) on mutant R289K steady-state kinetic. Reaction conditions: 100 mM phosphate buffer, 1 mM EDTA, pH 7, 5°C, 2 mM ferricyanide and variable L-lactate concentration) [Cenas 2007]; 8.6 s-1 for L-lactate (mutant R289K steady-state kinetic. Reaction conditions: 100 mM phosphate buffer, 1 mM EDTA, pH 7, 5°C, 2 mM ferricyanide and variable L-lactate concentration) [Cenas 2007]
kcat in Saccharomyces cerevisiae: 8.8 s-1 for L-lactate (influence of anions (400 mM potassium acetate) on mutant R289K steady-state kinetic. Reaction conditions: 100 mM phosphate buffer, 1 mM EDTA, pH 7, 5°C, 2 mM ferricyanide and variable L-lactate concentration) [Cenas 2007]; 9.2 s-1 for L-lactate (influence of anions (200 mM phsophate) on mutant R289K steady-state kinetic. Reaction conditions: 100 mM phosphate buffer, 1 mM EDTA, pH 7, 5°C, 2 mM ferricyanide and variable L-lactate concentration) [Cenas 2007]; 9.2 s-1 for L-lactate (influence of anions (400 mM KCl) on mutant R289K steady-state kinetic. Reaction conditions: 100 mM phosphate buffer, 1 mM EDTA, pH 7, 5°C, 2 mM ferricyanide and variable L-lactate concentration) [Cenas 2007]; 45 s-1 for L-lactate (influence of anions (400 mM KBr) on the FDH domain steady-state kinetic. Reaction conditions: 100 mM phosphate buffer, 1 mM EDTA, pH 7, 5°C, constant 10 mM ferricyanide and variable L-lactate concentration) [Cenas 2007]; 60 s-1 for L-lactate (influence of anions (400 mM KCl) on the FDH domain steady-state kinetic. Reaction conditions: 100 mM phosphate buffer, 1 mM EDTA, pH 7, 5°C, constant 10 mM ferricyanide and variable L-lactate concentration) [Cenas 2007]; 61 s-1 for L-lactate (influence of anions (400 mM KBr) on the wild-type steady-state kinetic. Reaction conditions: 100 mM phosphate buffer, 1 mM EDTA, pH 7, 5°C, 1.5 mM ferricyanide and variable L-lactate concentration) [Cenas 2007]; 71 s-1 for L-lactate (influence of anions (200 mM phsophate) on the wild-type steady-state kinetic. Reaction conditions: 100 mM phosphate buffer, 1 mM EDTA, pH 7, 5°C, 1.5 mM ferricyanide and variable L-lactate concentration) [Cenas 2007]; 75 s-1 for L-lactate (influence of anions (400 mM KCl) on the wild-type steady-state kinetic. Reaction conditions: 100 mM phosphate buffer, 1 mM EDTA, pH 7, 5°C, 1.5 mM ferricyanide and variable L-lactate concentration) [Cenas 2007]; 86 s-1 for L-lactate (influence of anions (400 mM potassium acetate) on the FDH domain steady-state kinetic. Reaction conditions: 100 mM phosphate buffer, 1 mM EDTA, pH 7, 5°C, constant 10 mM ferricyanide and variable L-lactate concentration) [Cenas 2007]; 101 s-1 for L-lactate (influence of anions (300 mM phsophate) on the FDH domain steady-state kinetic. Reaction conditions: 100 mM phosphate buffer, 1 mM EDTA, pH 7, 5°C, constant 10 mM ferricyanide and variable L-lactate concentration) [Cenas 2007]; 113 s-1 for L-lactate (influence of anions (400 mM potassium acetate) on the wild-type steady-state kinetic. Reaction conditions: 100 mM phosphate buffer, 1 mM EDTA, pH 7, 5°C, 1.5 mM ferricyanide and variable L-lactate concentration) [Cenas 2007]
kcat in Saccharomyces cerevisiae: 117 s-1 for L-lactate (holo-enzyme, reaction conditions: 1 or 2 mM ferricyanide, 100 mM phosphate buffer, 1mM EDTA, pH 7, 5°C) [Cenas 2007]; 133 s-1 for L-lactate (FDH domain, reaction conditions: 13 mM ferricyanide, 100 mM phosphate buffer, 1 mM EDTA, pH 7, 5°C) [Cenas 2007]; 144 s-1 for L-lactate (stopped-flow kinetic parameters for flavin reduction by L-lactate using holo-enzyme, reaction conditions: 100 mM phosphate buffer, 1 mM EDTA, pH 7, 5°C, in the absence of ferrocyanide) [Cenas 2007]; 149 s-1 for L-lactate (stopped-flow kinetic parameters for flavin reduction by L-lactate using FDH domain, reaction conditions: 100 mM phosphate buffer, 1 mM EDTA, pH 7, 5°C, in the absence of ferrocyanide) [Cenas 2007]; 214 s-1 for L-lactate (FDH domain, reaction conditions: 13 mM ferricyanide, 10 mM Tris/HCl buffer, 0.1 M NaCl, pH 7.5, 25°C) [Cenas 2007]; 240 s-1 for L-lactate (FDH domain, reaction conditions: 13 mM ferricyanide, 100 mM phosphate buffer, 1 mM EDTA, pH 7.5, 25°C) [Cenas 2007]; 259 s-1 for L-lactate (FDH domain, reaction conditions: 13 mM ferricyanide, 100 mM phosphate buffer, 1 mM EDTA, pH 7, 30°C) [Cenas 2007]; 0.031 s-1 for L-lactate (mutant H373Q, intact protein) [Tsai 2007]; 0.057 s-1 for L-lactate (mutant H373Q, using flavin domain only) [Tsai 2007]; 200 s-1 for L-lactate (wild-type, using flavin domain only) [Tsai 2007]; 372 s-1 for L-lactate (wild-type, intact protein) [Tsai 2007]; steady-state kinetic parameters and 2H kinetic isotope effects for the isolated flavin domain and intact, wild-type flavocytoochrome b2 [Balme 1995]; 0.02 s-1 for ferricytochrome c (pH 7.5, 25°C, recombinantly expressed flavocytochrome b2 flavin-binding domain) [Balme 1995]; 207 s-1 for ferricytochrome c (pH 7.5, 25°C, wild-type enzyme) [Balme 1995]; second-order rate constant for cytochrome c reduction in the pre-steady-state determined by stopped-flow spectrophotometry [Daff 1996b]; 6 s-1 for cytochrome c (pH 7.0, 30°C, flavin turnover in pre-steady-state flavin reduction, mutant A67Q) [Le 2009]; 39 s-1 for cytochrome c (pH 7.0, 30°C, flavin turnover in pre-steady-state flavin reduction, mutant F39A) [Le 2009]; 62 s-1 for cytochrome c (pH 7.0, 30°C, flavin turnover in pre-steady-state flavin reduction, mutant F39A) [Le 2009]; 63 s-1 for cytochrome c (pH 7.0, 30°C, flavin turnover in pre-steady-state flavin reduction, mutant L65A) [Le 2009]; 87 s-1 for cytochrome c (pH 7.0, 30°C, flavin turnover in pre-steady-state flavin reduction, mutant P44A) [Le 2009]
kcat in Saccharomyces cerevisiae: 108 s-1 for cytochrome c (pH 7.0, 30°C, flavin turnover in pre-steady-state flavin reduction, mutant A67L) [Le 2009]; 139 s-1 for cytochrome c (pH 7.0, 30°C, flavin turnover in pre-steady-state flavin reduction, mutant E63K) [Le 2009]; 143 s-1 for cytochrome c (pH 7.0, 30°C, flavin turnover in pre-steady-state flavin reduction, mutant P64R) [Le 2009]; 155 s-1 for cytochrome c (pH 7.0, 30°C, flavin turnover in pre-steady-state flavin reduction, wild-type enzyme) [Le 2009]; 164 s-1 for cytochrome c (pH 7.0, 30°C, flavin turnover in pre-steady-state flavin reduction, mutant D72A) [Le 2009]; 165 s-1 for cytochrome c (pH 7.0, 30°C, flavin turnover in pre-steady-state flavin reduction, mutant K73A) [Le 2009]; 168 s-1 for cytochrome c (pH 7.0, 30°C, flavin turnover in pre-steady-state flavin reduction, mutant P64Q) [Le 2009]; 171 s-1 for cytochrome c (pH 7.0, 30°C, flavin turnover in pre-steady-state flavin reduction, mutant V70M) [Le 2009]; 184 s-1 for cytochrome c (pH 7.0, 30°C, flavin turnover in pre-steady-state flavin reduction, mutant N69K) [Le 2009]; 185 s-1 for FAD (pH 7.0, 30°C, flavin turnover in pre-steady-state flavin reduction, mutant A67Q) [Le 2009]; 190 s-1 for FAD (pH 7.0, 30°C, flavin turnover in pre-steady-state flavin reduction, mutant L65A) [Le 2009]; 196 s-1 for FAD (pH 7.0, 30°C, flavin turnover in pre-steady-state flavin reduction, mutant F39A) [Le 2009]; 207 s-1 for FAD (pH 7.0, 30°C, flavin turnover in pre-steady-state flavin reduction, mutant P64Q) [Le 2009]; 208 s-1 for FAD (pH 7.0, 30°C, flavin turnover in pre-steady-state flavin reduction, mutant A67L) [Le 2009]; 209 s-1 for FAD (pH 7.0, 30°C, flavin turnover in pre-steady-state flavin reduction, mutant F39A) [Le 2009]; 211 s-1 for FAD (pH 7.0, 30°C, flavin turnover in pre-steady-state flavin reduction, mutant P44A) [Le 2009]; 212 s-1 for FAD (pH 7.0, 30°C, flavin turnover in pre-steady-state flavin reduction, mutant P64R) [Le 2009]; 214 s-1 for FAD (pH 7.0, 30°C, flavin turnover in pre-steady-state flavin reduction, mutant D72A) [Le 2009]; 214 s-1 for FAD (pH 7.0, 30°C, flavin turnover in pre-steady-state flavin reduction, wild-type enzyme) [Le 2009]; 218 s-1 for FAD (pH 7.0, 30°C, flavin turnover in pre-steady-state flavin reduction, mutant E63K) [Le 2009]; 218 s-1 for FAD (pH 7.0, 30°C, flavin turnover in pre-steady-state flavin reduction, mutant N69K) [Le 2009]; 223 s-1 for FAD (pH 7.0, 30°C, flavin turnover in pre-steady-state flavin reduction, mutant K73A) [Le 2009]
kcat in Saccharomyces cerevisiae: 225 s-1 for FAD (pH 7.0, 30°C, flavin turnover in pre-steady-state flavin reduction, mutant V70M) [Le 2009]; 0.011 s-1 for ferricytochrome c (pH 7.5, 25°C, Tris-HCl buffer, mutant Y143F) [Lederer 2011]; 0.103 s-1 for ferricytochrome c (pH 7.5, 25°C, Tris-HCl buffer, wild-type enzyme) [Lederer 2011]; 20 s-1 for ferricytochrome c (pH 7.0, 5°C, phosphate buffer, mutant Y143F) [Lederer 2011]; 61 s-1 for ferricytochrome c (pH 7.0, 30°C, phosphate buffer, mutant Y143F) [Lederer 2011]; 61 s-1 for ferricytochrome c (pH 7.0, 5°C, phosphate buffer, wild-type enzyme) [Lederer 2011]; 155 s-1 for ferricytochrome c (pH 7.0, 30°C, phosphate buffer, wild-type enzyme) [Lederer 2011]; 0.51 s-1 for (S)-lactate (mutant Y254L with R289 distal, pH 7.0, 30°C) [Gillet 2016]; 3.9 s-1 for (S)-lactate (mutant D282N with R289 distal, pH 7.0, 30°C) [Gillet 2016]; 270 s-1 for (S)-lactate (wild-type enzyme with R289 distal, pH 7.0, 30°C) [Gillet 2016]
Specific activity in Saccharomyces cerevisiae: 0.4 µmol/min/mg (+/- 0.02, was found in the cell-free extract) [Smutok 2006]; 0.66 µmol/min/mg (+/- 0.06, the cell-free extract) [Smutok 2006]; 3.2 µmol/min/mg (recombinant enzyme in cells of Hansenula polymorpha) [Shkil 2009]
Function in Saccharomyces cerevisiae: metabolism (the pyruvate produced as a result of L-lactate oxidation is utilised by the Krebs cycle, but flavocytochrome b2 also forms part of a short respiratory electron transport chain which results in one ATP molecule being produced for every L-lactate consumed) [Mowat 2010]; physiological function (flavocytochrome b2, i.e. L-lactate cytochrome c oxidoreductase, catalyzes L-lactate oxidation at the expense of cytochrome c and enables the latter to grow on lactate as the sole carbon source) [Le 2009]; molecular dynamics simulations using a hybrid quantum mechanics/molecular mechanics (QM/MM) scheme to study the mechanism of L-lactate oxidation by flavocytochrome b2. Simulation results highlight the influence of the environment on the catalytic mechanism by describing a step-wise process in the wild-type enzyme with R289 in a distal position and a concerted mechanism for the other systems. Structure analysis of pyruvate in the Fcb2 active site pocket with R289 in the distal conformation. Residue Y254 plays a role in the catalytic process by stabilizing the product of the first proton transfer from substrate to H373, while residue D282 is expected to stabilize the imidazolium ion in transition and product states by electrostatic interactions and hydrogen bonding with the Hdelta of H373. Active site structures of wild-type and mutant enzymes, detailed overview [Gillet 2016]; physiological function (glycolate oxidase3, a glycolate oxidase homolog of yeast L-lactate cytochrome c oxidoreductase, supports L-lactate oxidation in roots of Arabidopsis thaliana) [Engqvist 2015]
Expression in Saccharomyces cerevisiae: up-regulated (flavocytochrome b2 production is induced by the presence of oxygen and L-lactate) [Mowat 2010]
Localisation in Saccharomyces cerevisiae: mitochondrial intermembrane space (soluble) [Brunt 1992, Tegoni 1995, Mowat 2000]; mitochondrial intermembrane space [Daff 1996a, Gondry 2001, Lederer 2011, Gillet 2016, Engqvist 2015]; mitochondrion (intermembrane space) [Le 2009]; mitochondrion [Shkil 2009, Sakai 2010]; mitochondrion (mitochondrial intermembrane space) [Diep Le 2010]; soluble [Lederer 2011]
Variants in Saccharomyces cerevisiae: R376K (mutant enzyme shows no activity) [Lederer 1991]; Y254F (significantly reduced activity of mutant enzyme) [Lederer 1991]; Y254del (deletion mutant) [Balme 1994]; Y254F [Balme 1994]; A198G (turnover reduced to 50%) [Daff 1994, Sinclair 1998]; A198G/L230A (double mutant, turnover reduced to less than 10%) [Daff 1994]; L230A (turnover reduced to less than 10%) [Daff 1994]; H373Q (mutant) [Gaume 1995]; Y143F (turnover reduced to 15%) [Gaume 1995]; Y254L (only traces of activity) [Gaume 1995]; Y143F [Tegoni 1995]; three different deletion mutants with deletion of 3, 6 and 9 amino acids from hinge region [Sharp 1996]; A198G/L230A (double mutant enzyme shows significant activity towards L-mandelate) [Sinclair 1998]; I326A (mutant) [Sinclair 1998]; L230A (mutant) [Sinclair 1998]; L230G (mutant) [Sinclair 1998]; A289K (mutant) [Mowat 2000]; Y254F (only traces of activity) [Gondry 2001]; Y254L (turnover reduced to less than 10%) [Gondry 2001]; K201K (mutant) [Cunane 2002]; L199E (mutant) [Cunane 2002]; A67L (reaction proceeds slower than in wild type, no inhibition by monoclonal antibody inhibiting electron transfer via flavocytochrome b2) [Le 2003]; A67Q (reaction proceeds slower than in wild type, no inhibition by monoclonal antibody inhibiting electron transfer via flavocytochrome b2) [Le 2003]; D72A (activity and inhibitory profile similar to wild type) [Le 2003]; E63K (reaction proceeds slower than in wild type, no inhibition by monoclonal antibody inhibiting electron transfer via flavocytochrome b2) [Le 2003]; F39A (reaction proceeds slower than in wild type) [Le 2003]; K73A (activity and inhibitory profile similar to wild type) [Le 2003]; L65A (reaction proceeds slower than in wild type) [Le 2003]; N69K (reaction proceeds slower than in wild type, no inhibition by monoclonal antibody inhibiting electron transfer via flavocytochrome b2) [Le 2003]; P44A (reaction proceeds slower than in wild type) [Le 2003]; P64Q (less inhibition by monoclonal antibody inhibiting electron transfer via flavocytochrome b2) [Le 2003]; P64R (less inhibition by monoclonal antibody inhibiting electron transfer via flavocytochrome b2) [Le 2003]; R38E (activity and inhibitory profile similar to wild type) [Le 2003]; V70M (less inhibition by monoclonal antibody inhibiting electron transfer via flavocytochromb2) [Le 2003]; Y74F (activity and inhibitory profile similar to wild type) [Le 2003]; Y254F (increase in Km-value, 4fold decrease of vmax) [Sobrado 2003]
Variants in Saccharomyces cerevisiae: A198G/L230A (crystallization data) [Mowat 2004]; L230A (crystallization data) [Mowat 2004]; the separately engineered flavodehydrogenase domain produces superoxide anion in its slow reaction with oxygen. This reaction apparently also takes place in the holoenzyme when oxygen is the sole electron acceptor, because the heme domain autoxidation is also slow. This is not unexpected in view of the heme domain mobility relative to the tetrameric flavodehydrogenase core. Reaction is so slow that it cannot compete with the normal electron flow in the presence of monoelectronic acceptors, such as ferricyanide and cytochrome c [Boubacar 2007]; R289K (kcat (1/sec) (substrate: L-lactate): 8.6 (in 200 mM phosphate: 9.2, in 400 mM potassium acetate: 8.8, in 400 mM KCl: 9.2, in 400 mM KBr: 7.8), Km (mM) (substrate: L-lactate): 7.0 (in 200 mM phosphate: 8.7, in 400 mM potassium acetate: 9.2, in 400 mM KCl: 6.5, in 400 mM KBr: 5.8). Mutant is not sensitive for excess lactate concentration. In contrast to the wild-type enzyme high concentrations of acetate, phosphate, chloride and bromide show no influence on the mutant enzyme) [Cenas 2007]; H373Q (His373 acts as an active site base during the oxidation of lactate to pyruvate. The decrease of 3500fold in the rate constant for reduction of the enzyme-bound FMN by lactate confirms this part of the reaction as that most affected by the mutation. Primary deuterium and solvent kinetic isotope affects for the mutant enzyme are significantly smaller than the wild-type values, establishing that bond cleavage steps are less rate-limiting in H373Q flavocytochrome b2 than in wild-type. Structure of the mutant enzyme with pyruvate bound, determined at 2.8 A, shows that the orientation of pyruvate in the active site is altered from that seen in the wild-type enzyme. Active site residues Arg289, Asp292, and Leu286 have altered positions in the mutant protein. The combination of an altered active site and the small kinetic isotope effects is consistent with the slowest step in turnover being a conformational change involving a conformation in which lactate is bound unproductively) [Tsai 2007]; H373Q (kcat (1/sec) (substrate:lactate): 0.031 (intact protein), 0.057 (flavin domain only), Km (mM) (substrate: lactate): 0.65 (intact protein), 0.25 (flavin domain only)) [Tsai 2007]; H373Q (the mutation results in a 34 orders of magnitude decrease in kcat and a slight increase in L-lactate Km) [Mowat 2010]; L230A (the mutant flavocytochrome b2 displays increased selectivity for (S)-2-hydroxyoctanoate over L-lactate by a factor of 40 (kcat/Km)) [Mowat 2010]
Variants in Saccharomyces cerevisiae: L230A/A198G (the double mutant enzyme has a 6fold greater catalytic efficiency with L-mandelate than with L-lactate) [Mowat 2010]; Y254F (the mutant enzyme has a Vmax value some 28fold lower than that of the wild type enzyme and a slightly raised L-lactate Km value) [Mowat 2010]; E91K (mutation has no effect on the rate of cytochrome c reduction, no significantly different behavior with regard to inhibition by ferrocytochrome c) [Daff 1996b]; F52A (mutation has no effect on the rate of cytochrome c reduction) [Daff 1996b]; A67L (site-directed mutagenesis, comparison of the mutant kinetics in electron transfer from flavin to heme to the wild-type kinetics) [Le 2009]; A67Q (site-directed mutagenesis, comparison of the mutant kinetics in electron transfer from flavin to heme to the wild-type kinetics) [Le 2009]; D72A (site-directed mutagenesis, comparison of the mutant kinetics in electron transfer from flavin to heme to the wild-type kinetics) [Le 2009]; E63K (site-directed mutagenesis, comparison of the mutant kinetics in electron transfer from flavin to heme to the wild-type kinetics) [Le 2009]; F39A (site-directed mutagenesis, comparison of the mutant kinetics in electron transfer from flavin to heme to the wild-type kinetics) [Le 2009]; K73A (site-directed mutagenesis, comparison of the mutant kinetics in electron transfer from flavin to heme to the wild-type kinetics) [Le 2009]; L65A (site-directed mutagenesis, comparison of the mutant kinetics in electron transfer from flavin to heme to the wild-type kinetics) [Le 2009]; introduction of a number of heme domain side chain substitutions in and around the interface to probe their effect on flavin to heme and cytochrome b2 electron transfer, overview [Le 2009]; N69K (site-directed mutagenesis, comparison of the mutant kinetics in electron transfer from flavin to heme to the wild-type kinetics) [Le 2009]; P44A (site-directed mutagenesis, comparison of the mutant kinetics in electron transfer from flavin to heme to the wild-type kinetics) [Le 2009]; P64Q (site-directed mutagenesis, comparison of the mutant kinetics in electron transfer from flavin to heme to the wild-type kinetics) [Le 2009]; P64R (site-directed mutagenesis, comparison of the mutant kinetics in electron transfer from flavin to heme to the wild-type kinetics) [Le 2009]; V70M (site-directed mutagenesis, comparison of the mutant kinetics in electron transfer from flavin to heme to the wild-type kinetics) [Le 2009]
Variants in Saccharomyces cerevisiae: Y74F (site-directed mutagenesis, comparison of the mutant kinetics in electron transfer from flavin to heme to the wild-type kinetics) [Le 2009]; for detection of the enzyme activity, recombinant enzyme is immobilized by means of a dialysis membrane onto various types of electrode materials in order to investigate the possibility of electrochemically detecting L-lactate respiratio, overview [Shkil 2009]; D282N (site-directed mutagenesis, while the wild-type mutant has residue R289 in a distal or a proximal conformation, the mutant shows R289 only in a distal conformation) [Gillet 2016]; active site structures of wild-type and mutant enzymes, detailed overview [Gillet 2016]; Y254L (site-directed mutagenesis, while the wild-type mutant has residue R289 in a distal or a proximal conformation, the mutant shows R289 only in a distal conformation) [Gillet 2016]; enzyme-deficient mutant cells can be complementated by expression of GOX3, a glycolate oxidase from Arabdiospsis thaliana, which is capable to synthesize L-lactate from pyruvate, overview [Engqvist 2015]
Subunits in Saccharomyces cerevisiae: tetramer (4 * 58600, calculated bases on amino acid sequence and heme extinction coefficient) [Hatefi 1976]; tetramer (4 * 57000) [Guiard 1973, Labeyrie 1978, Sharp 1996]; tetramer (4 * 57500, SDS-PAGE) [Jacq 1974, Mowat 2000, Cunane 2002]; tetramer (4 * 34000-36000 + 4 * 21000-22000, cleaved enzyme) [Labeyrie 1978]; tetramer [Daff 1996a, Le 2009, Xia 1990]; homotetramer (4 * 57500, X-ray crystallography) [Mowat 2010]; x * 47000, recombinantly expressed flavocytochrome b2 flavin-binding domain, SDS-PAGE [Balme 1995]; homotetramer (enzyme-substrate structure analysis during thr reaction cycle, overview) [Tabacchi 2009]; homotetramer [Sakai 2010, Gillet 2016]; homotetramer (x-ray crystallography) [Diep Le 2010]; homotetramer (each subunit of the soluble tetrameric enzyme consists of an N-terminal b5-like heme-binding domain and a C terminal flavodehydrogenase. The first 99 residues are folded around the heme, the next about 390 constitute the FMN-binding domain, and the last residues up to 511 make contacts with the other three subunits. Thus, the flavodehydrogenase domains constitute the core of the molecule, with a fourfold symmetry, while the heme domains lie at the periphery) [Lederer 2011]
Molecular weight in Saccharomyces cerevisiae: 58600 Da (4 * 58600, calculated bases on amino acid sequence and heme extinction coefficient) [Hatefi 1976]; 235000 Da (X-ray diffraction studies) [Hatefi 1976]; 57000 Da (4 * 57000) [Guiard 1973, Labeyrie 1978, Sharp 1996]; 57500 Da (4 * 57500, SDS-PAGE) [Jacq 1974, Mowat 2000, Cunane 2002]; 220000 Da (gel filtration) [Jacq 1974]; 220000 Da (intact enzyme) [Labeyrie 1978]; 230000 Da (cleaved enzyme) [Labeyrie 1978]; 10500 Da (cytochrome domain, SDS-PAGE) [Brunt 1992]; 57500 Da (4 * 57500, X-ray crystallography) [Mowat 2010]; 47000 Da (x * 47000, recombinantly expressed flavocytochrome b2 flavin-binding domain, SDS-PAGE) [Balme 1995]
pH optimum in Saccharomyces cerevisiae: 8 (cleaved enzyme) [Labeyrie 1978]; 7.5 (assay at) [Tsai 2007]; 7 (assay at) [Le 2009, Gillet 2016]; 7.8 (assay at) [Shkil 2009]; 7-7.5 (assay at) [Lederer 2011]
Temperature optimum in Saccharomyces cerevisiae: 25 °C (assay at) [Tsai 2007]; 30 °C (assay at) [Le 2009, Gillet 2016]; 25-30 °C (assay at) [Lederer 2011]
pH stability in Saccharomyces cerevisiae: 4-10 (cytochrome domain stable) [Brunt 1992]
Stability in Saccharomyces cerevisiae: intact enzyme unstable at low ionic strength [Labeyrie 1978]
Storage in Saccharomyces cerevisiae: 4°C, 70% saturated ammonium sulfate, under nitrogen, 2 months, 20% loss of activity of purified enzyme [Jacq 1974]; under nitrogen, 1 month, no loss of activity [Labeyrie 1978]; -80°C, 0.1 M phosphate buffer, 1 mM EDTA, 1 mM PMSF [Balme 1994, Mowat 2000]; 4°C, precipitate from 70% saturated ammonium sulfate, under nitrogen, stable for several weeks [Daff 1994, Gaume 1995, Tegoni 1995, Sinclair 1998, Mowat 2000]; -80°C as saturated solution [Gaume 1995]; -180°C, long term storage [Daff 1996a, Sinclair 1998, Mowat 2000]; -70°C, in 0.1 M phosphate buffer, 1 mM EDTA, pH 7, 10 mM DL-lactate is added to the Fcb2 preparations to keep the enzyme in the reduced state [Boubacar 2007]; -70°C in 0.1 M phosphate buffer, 1 mM EDTA, pH 7, 10 mM DL-lactate is added to the Fcb2 preparations to keep the enzyme in the reduced state [Cenas 2007]; -70°C, purified enzymes are stored in 100 mM potassium phosphate, 1 mM EDTA, and 20 mM D,L-lactate at pH 7.5 [Tsai 2007]
Crystal structure in Saccharomyces cerevisiae: used as essential purification step, crystallized as DNA complex [Labeyrie 1978]; crystallization of Y143F mutant, vapor diffusion technique in presence of PEG 4000 [Gaume 1995, Mowat 2000]; crystallization of flavin binding domain and intact enzyme, hanging drop vapor diffusion method [Cunane 2002]; mutant L230A in complex with phenylglyoxalate, mutant A198G/L230A in complex with sulfite, mutant A198G/L230A in complex with pyruvate [Mowat 2004]; crystal structure of mutant H723Q bound with pyruvate is determined at 2.8 A [Tsai 2007]; crystal structure of flavocytochrome b2 solved at 3.0 A resolution by the method of multiple isomorphous replacement with anomalous scattering [Xia 1990]; hanging drop vapor diffusion method, using 20% polyethylene glycol 4000, 0.1 M MES, pH 6.5, and 0.2 M MgCl2, at 18°C [Diep Le 2010]; Fcb2 free and in complex with sulfite, X-ray diffraction structure analysis at 2.3-2.6 A resolution [Lederer 2011]
Cloning in Saccharomyces cerevisiae: in Escherichia coli JM 101 [Black 1989]; cytochrome domain in Escherichia coli [Brunt 1992]; in Escherichia coli MM294 [Gaume 1995, Gondry 2001]; in Escherichia coli [Tegoni 1995, Daff 1996a]; in Escherichia coli AR120 [Sharp 1996, Mowat 2000]; in Escherichia coli TG1 [Cunane 2002]; recombinant wild-type Fcb2 and its recombinant FDH domain (FMN-binding domain) are expressed in Escherichia coli [Boubacar 2007]; recombinant wild-type Fcb2 and its recombinant FMN-binding domain (FDH domain) are expressed in Escherichia coli [Cenas 2007]; recombinant wild-type Fcb2 and its recombinant flavin domain are expressed in Escherichia coli [Tsai 2007]; expression of flavocytochrome b2 flavin-binding domain in Escherichia coli [Balme 1995]; overexpression in Hansenula polymorpha leading to enhanced L-lactate-dependent respiration compared to the wild-type cells [Shkil 2009]; expressed in Saccharomyces cerevisiae YN1 strain (flavocytochrome b2 deletion mutant of strain XS560-1) [Sakai 2010]
Purification in Saccharomyces cerevisiae: partial purification of cytochrome b2 core [Guiard 1973]; intact enzyme [Jacq 1974]; purification in presence and absence of PMSF results intact or cleaved enzyme [Labeyrie 1978]; purification of different enzyme fragments [Ghrir 1984]; cytochrome domain [Brunt 1992]; wild type and mutant enzymes [Gaume 1995]; recombinantly expressed flavocytochrome b2 flavin-binding domain [Balme 1995]

Enzyme: EC 1.1.2.3: L-lactate dehydrogenase (cytochrome).
Names used in Saccharomyces cerevisiae: FC b2 [Smutok 2006, Shkil 2009]; flavocytochrome b2 [Smutok 2006, Boubacar 2007, Cenas 2007, Tsai 2007, Mowat 2010, Balme 1995, Daff 1996b, Le 2009, Shkil 2009, Tabacchi 2009, Xia 1990, Sakai 2010, Diep Le 2010, Lederer 2011]; L-lactate cytochrome c oxidoreductase [Smutok 2006, Le 2009, Gillet 2016, Engqvist 2015]; Fcb2 [Boubacar 2007, Tabacchi 2009, Diep Le 2010, Lederer 2011, Gillet 2016]; cytochrome c oxido reductase [Cenas 2007]; L-lactate:cytochrome c oxidoreductase [Balme 1995, Diep Le 2010]; L-lactate:cytochrome c-oxidoreductase [Shkil 2009]; L-lactate: cytochrome c oxidoreductase [Tabacchi 2009]; Cyb2 [Sakai 2010, Engqvist 2015]; L-lactate ferricytochrome C oxidoreductase [Lederer 2011]

References:
[Hatefi 1976] Hatefi, Y.; Stiggall, D.L. Metal-containing flavoprotein dehydrogenases (1976), The Enzymes, 3rd Ed. (Boyer, P. D. , ed. ), 13, 175-297.
[Guiard 1973] Guiard, B.; Groudinsky, O.; Lederer, F. Yeast L-lactate dehydrogenase (cytochrome b 2). Chemical characterization of the heme-binding core (1973), Eur. J. Biochem., 34, 241-247.
[Jacq 1974] Jacq, C.; Lederer, F. Cytochrome b2 from bakers yeast (L-lactate dehydrogenase). A double-headed enzyme (1974), Eur. J. Biochem., 41, 311-320.
[Labeyrie 1978] Labeyrie, F.; Baudras, A.; Lederer, F. Flavocytochrome b 2 or L-lactate cytochrome c reductase from yeast (1978), Methods Enzymol., 53, 238-256.
[Ghrir 1984] Ghrir, R.; Becam, A.M.; Lederer, F. Primary structure of flavocytochrome b2 from bakers yeast. Purification by reverse-phase high-pressure liquid chromatography and sequencing of fragment alpha cyanogen bromide peptides (1984), Eur. J. Biochem., 139, 59-74.
[Black 1989] Black, M.T.; Gunn, F.J.; Chapman, S.K.; Reid, G.A. Structural basis for the kinetic differences between flavocytochromes b2 from the yeasts Hansenula anomala and Saccharomyces cerevisiae (1989), Biochem. J., 263, 973-976.
[Lederer 1991] Lederer, F. On some aspects of the catalysis of lactate dehydrogenation by flavocytochrome c (1991), Flavins and Flavoproteins (Proc. Int. Symp. , 10th, Meeting Date 1990, Curti, B. , Ronchi S. , Zanetti, G. , eds. ) de Gruyter, Berlin, New York, , 773-782.
[Brunt 1992] Brunt, C.E.; Cox, M.C.; Thurgood, A.G.P.; Moore, G.R.; Reid, G.A.; Chapman, S.K. Isolation and characterization of the cytochrome domain of flavocytochrome b2 expressed independently in Escherichia coli (1992), Biochem. J., 283, 87-90.
[Balme 1994] Balme, A.; Lederer, F. On the rate of proton exchange with solvent of the catalytic histidine in flavocytochrome b2 (yeast L-lactate dehydrogenase) (1994), Protein Sci., 3, 109-117.
[Daff 1994] Daff, S.; Manson, F.D.C.; Reid, G.A.; Chapman, S.K. Strategic manipulation of the substrate specificity of Saccharomyces cerevisiae flavocytochrome b2 (1994), Biochem. J., 301, 829-834.
[Gaume 1995] Gaume, B.; Sharp, R.E.; Manson, F.D.C.; Chapman, S.K.; Reid, G.A.; Lederer, F. Mutation to glutamine of histidine 373, the catalytic base of flavocytochrome b2 (L-lactate dehydrogenase) (1995), Biochimie, 77, 621-630.
[Tegoni 1995] Tegoni, M.; Begotti, S.; Cambillau, C. X-ray structure of two complexes of the Y143F flavocytochrome b2 mutant crystallized in the presence of lactate or phenyl lactate (1995), Biochemistry, 34, 9840-9850.
[Sharp 1996] Sharp, R.E.; Chapman, S.K.; Reid, G.A. Deletions in the interdomain hinge region of flavocytochrome b2: Effects on intraprotein electron transfer (1996), Biochemistry, 35, 891-899.
[Daff 1996a] Daff, S.; Ingledew, W.J.; Reid, G.A.; Chapman, S.K. New insights into the catalytic cycle of flavocytochrome b2 (1996), Biochemistry, 35, 6345-6350.
[Sinclair 1998] Sinclair, R.; Reid, G.A.; Chapman, S.K. Re-design of Saccharomyces cerevisiae flavocytochrome b2: introduction of L-mandelate dehydrogenase activity (1998), Biochem. J., 333, 117-120.
[Mowat 2000] Mowat, C.G.; Beaudoin, I.; Durley, R.C.; Barton, J.D.; Pike, A.D.; Chen, Z.W.; Reid, G.A.; Chapman, S.K.; Mathews, F.S.; Lederer, F. Kinetic and crystallographic studies on the active site Arg289Lys mutant of flavocytochrome b2 (yeast L-lactate dehydrogenase) (2000), Biochemistry, 39, 3266-3275.
[Gondry 2001] Gondry, M.; Duboist, J.; Terrier, M.; Lederer, F. The catalytic role of tyrosine 254 in flavocytochrome b2 (L-lactate dehydrogenase from baker's yeast). Comparison between the Y254F and Y254L mutant proteins (2001), Eur. J. Biochem., 268, 4918-4927.
[Cunane 2002] Cunane, L.M.; Barton, J.D.; Chen, Z.W.; Welsh, F.E.; Chapman, S.K.; Reid, G.A.; Mathews, F.S. Crystallographic study of the recombinant flavin-binding domain of baker's yeast flavocytochrome b(2): comparison with the intact wild-type enzyme (2002), Biochemistry, 41, 4264-4272.
[Le 2003] Le, K.H.; Mayer, M.; Lederer, F. Epitope mapping for the monoclonal antibody that inhibits intramolecular electron transfer in flavocytochrome b2 (2003), Biochem. J., 373, 115-123.
[Sobrado 2003] Sobrado, P.; Fitzpatrick, P.F. Solvent and primary deuterium isotope effects show that lactate CH and OH bond cleavages are concerted in Y254F flavocytochrome b2, consistent with a hydride transfer mechanism (2003), Biochemistry, 42, 15208-15214.
[Mowat 2004] Mowat, C.G.; Wehenkel, A.; Green, A.J.; Walkinshaw, M.D.; Reid, G.A.; Chapman, S.K. Altered substrate specificity in flavocytochrome b2: structural insights into the mechanism of L-lactate dehydrogenation (2004), Biochemistry, 43, 9519-9526.
[Smutok 2006] Smutok, O.V.; Os'mak, G.S.; Gaida, G.Z.; Gonchar, M.V. Screening of yeasts producing stable L-lactate cytochrome c oxidoreductase and study of the regulation of enzyme synthesis (2006), Microbiology, 75, 20-24.
[Boubacar 2007] Boubacar, A.K.; Pethe, S.; Mahy, J.P.; Lederer, F. Flavocytochrome b2: reactivity of its flavin with molecular oxygen (2007), Biochemistry, 46, 13080-13088.
[Cenas 2007] Cenas, N.; Le, K.H.; Terrier, M.; Lederer, F. Potentiometric and further kinetic characterization of the flavin-binding domain of Saccharomyces cerevisiae flavocytochrome b2. Inhibition by anions binding in the active site (2007), Biochemistry, 46, 4661-4670.
[Tsai 2007] Tsai, C.L.; Gokulan, K.; Sobrado, P.; Sacchettini, J.C.; Fitzpatrick, P.F. Mechanistic and structural studies of H373Q flavocytochrome b2: effects of mutating the active site base (2007), Biochemistry, 46, 7844-7851.
[Mowat 2010] Mowat, C.G.; Gazur, B.; Campbell, L.P.; Chapman, S.K. Flavin-containing heme enzymes (2010), Arch. Biochem. Biophys., 493, 37-52.
[Balme 1995] Balme, A.; Brunt, C.E.; Pallister, R.L.; Chapman, S.K.; Reid, G.A. Isolation and characterization of the flavin-binding domain of flavocytochrome b2 expressed independently in Escherichia coli (1995), Biochem. J., 309, 601-605.
[Daff 1996b] Daff, S.; Sharp, R.E.; Short, D.M.; Bell, C.; White, P.; Manson, F.D.; Reid, G.A.; Chapman, S.K. Interaction of cytochrome c with flavocytochrome b2 (1996), Biochemistry, 35, 6351-6357.
[Le 2009] Le, K.H.D.; Boussac, A.; Frangioni, B.; Leger, C.; Lederer, F. Interdomain contacts in flavocytochrome b2, a mutational analysis (2009), Biochemistry, 48, 10803-10809.
[Shkil 2009] Shkil, H.; Stoica, L.; Dmytruk, K.; Smutok, O.; Gonchar, M.; Sibirny, A.; Schuhmann, W. Bioelectrochemical detection of L-lactate respiration using genetically modified Hansenula polymorpha yeast cells overexpressing flavocytochrome b2 (2009), Bioelectrochemistry, 76, 175-179.
[Tabacchi 2009] Tabacchi, G.; Zucchini, D.; Caprini, G.; Gamba, A.; Lederer, F.; Vanoni, M.A.; Fois, E. L-lactate dehydrogenation in flavocytochrome b2: a first principles molecular dynamics study (2009), FEBS J., 276, 2368-2380.
[Xia 1990] Xia, Z.X.; Mathews, F.S. Molecular structure of flavocytochrome b2 at 2.4 A resolution (1990), J. Mol. Biol., 212, 837-863.
[Sakai 2010] Sakai, H.; Nagahama, K.; Taguchi, H.; Akamatsu, T.; Morimura, S.; Kida, K.; Matsuoka, M. Functional replacement of yeast flavocytochrome b2 with bacterial L-lactate dehydrogenase (2010), J. Biosci. Bioeng., 110, 269-272.
[Diep Le 2010] Diep Le, K.H.; Lederer, F.; Golinelli-Pimpaneau, B. Structural evidence for the functional importance of the heme domain mobility in flavocytochrome b2 (2010), J. Mol. Biol., 400, 518-530.
[Lederer 2011] Lederer, F. Another look at the interaction between mitochondrial cytochrome c and flavocytochrome b 2 (2011), Eur. Biophys. J., 40, 1283-1299.
[Gillet 2016] Gillet, N.; Ruiz-Pernia, J.J.; de la Lande, A.; Levy, B.; Lederer, F.; Demachy, I.; Moliner, V. QM/MM study of l-lactate oxidation by flavocytochrome b2 (2016), Phys. Chem. Chem. Phys., 18, 15609-15618 .
[Engqvist 2015] Engqvist, M.K.; Schmitz, J.; Gertzmann, A.; Florian, A.; Jaspert, N.; Arif, M.; Balazadeh, S.; Mueller-Roeber, B.; Fernie, A.R.; Maurino, V.G. Glycolate oxidase3, a glycolate oxidase homolog of yeast L-lactate cytochrome c oxidoreductase, supports L-lactate oxidation in roots of Arabidopsis (2015), Plant Physiol., 169, 1042-1061 .